20-hydroxycholesterol
Sus scrofa, Comparative Toxicogenomics Database, MeSH C025813

Interactions in context:
- CYP7A1 protein results in increased metabolism of 20-hydroxycholesterol (PMID 10882719)
